Organism: Streptococcus pneumoniae SP9-BS68
Source: Abasy Atlas

Targets (5):
- CGSSp9BS68_07017, iron-compound ABC transporter, permease protein
- CGSSp9BS68_07027, galactokinase
- CGSSp9BS68_06325, sensor histidine kinase VncS
- CGSSp9BS68_07022, iron-compound ABC transporter, ATP-binding protein
- CGSSp9BS68_07012, iron-compound ABC transporter, permease protein

Regulon: CGSSp9BS68_05120 regulon
